(+)-Isomenthone (cpd08749) in ModelSEED biochemistry

formula C10H18O, charge 0, mass 154.0; SMILES CC(C)[C@H]1CC[C@@H](C)CC1=O; InChIKey NFLGAXVYCFJBMK-RKDXNWHRSA-N

Synonyms: (1R,4R)-p-menthan-3-one; (2R,5R)-2-isopropyl-5-methylcyclohexanone; (2R,5R)-5-methyl-2-(propan-2-yl)cyclohexanone; (2R,5R)-isomenthone; (2R-cis)-5-methyl-2-(1-methylethyl)cyclohexanone; d-isomenthone

KEGG C11952; MetaCyc CPD-4943; ChEBI 36492

Formed in:
- NADPH + H+ + Pulegone <=> NADP + (+)-Isomenthone (rxn39716, EC 1.3.1.81)
Consumed in:
- (+)-Isomenthone => 2 H+ + Pulegone (rxn04282, EC 1.3.1.81)
- NADPH + H+ + (+)-Isomenthone <=> NADP + (+)-isomenthol (rxn24057)
- NADPH + H+ + (+)-Isomenthone <=> NADP + (+)-neoisomenthol (rxn24058)